Class: enzyme

Ligands:
- Ala(1-naph)-Pro-CN (inhibitor, inhibition; pIC50 6.1; human; PMID 24997602)

Target: RB binding protein 9, serine hydrolase
Family: Carboxylic ester hydrolases
Genes: human RBBP9; mouse Rbbp9; rat Rbbp9